heme d1 biosynthesis

Organisms with evidence: Paracoccus pantotrophus, Desulfovibrio desulfuricans
Source: MetaCyc
The source copy stores no step order; order and directions below are inferred from shared metabolites.

Identifier: PWY-7554
Pathway class: Heme Biosynthesis
Expected taxonomic range: Bacteria

Reactions in order:
1. siroheme + 2 H+ => 12,18-didecarboxysiroheme + 2 CO2 (EC 4.1.1.111; RXN-15805)
   enzyme: siroheme decarboxylase [Paracoccus pantotrophus], encoded by nirH (I6UF18) + nirG (I6TCK3) + nirD-L (I6UH61)
   enzyme: siroheme decarboxylase, gene not recorded (protein siroheme decarboxylase β subunit + siroheme decarboxylase α subunit); cofactors: heme b
   enzyme: siroheme decarboxylase [Desulfovibrio desulfuricans], encoded by ahbA, ahbB
2. 2 S-adenosyl-L-methionine + 12,18-didecarboxysiroheme + 2 H2O => pre-heme d1 + 2 5'-deoxyadenosine + 2 L-methionine + 2 propanoate + 2 H+ (EC 1.2.98.-; RXN-15806)
   enzyme: pre-heme d1 synthase, gene not recorded; cofactors: a [4Fe-4S] iron-sulfur cluster
   enzyme: pre-heme d1 synthase [Paracoccus pantotrophus], encoded by nirJ
3. pre-heme d1 + an oxidized unknown electron carrier => ferroheme d1 + a reduced unknown electron carrier (EC 1.1.1.-; RXN-15807)
   enzyme: heme d1 dehydrogenase [Paracoccus pantotrophus], encoded by nirF (G0ZEV2); located in periplasm (sensu Gram-negative Bacteria)

Genes (7): nirH, nirG, nirD-L, ahbA, ahbB, nirJ, nirF
